Level of organisation: Cellular
Cell type: endothelial cell
Component: object nitric oxide synthase, endothelial (PR:000011328), action functional change
Upstream events: KE1 : S-Glutathionylation, eNOS; KE3 : Decrease, Tetrahydrobiopterin; Increase, Oxidative Stress
Downstream events: KE6 : Depletion, Nitric Oxide; increased，Vascular endothelial dysfunction
Taxa (evidence): Homo sapiens (high), Bos taurus (high), Mus musculus (high), Rattus norvegicus (high)
Life stages: All life stages
Sex: Unspecific

Name: KE4 : Uncoupling, eNOS
Key event 932, AOP-Wiki

Part of:
- Peptide Oxidation Leading to Hypertension (AOP 149, as key event)
- The AOP framework on ROS-mediated oxidative stress induced vascular disrupting effects (AOP 511, as key event)

How it works:
Endothelial nitric oxide synthase (eNOS) is responsible for the generation of vascular nitric oxide (NO), a protective molecule that is involved in the regulation of endothelium-dependent vasodilation, vascular tone, and blood pressure (Förstermann and Münzel, 2006). To generate NO, eNOS hydroxylates L-arginine to N-hydroxy-L-arginine and then oxidizes N-hydroxy-L-arginine to L-citrulline and NO. This enzymatic process requires NADPH, Ca2+/calmondulin, flavin mononucleotide, flavin adenine dinucleotide and its cofactor tetrahydrobiopterin (BH4). Limiting BH4 levels or S-glutathionylation of eNOS can lead to eNOS uncoupling in which eNOS produces superoxide (or other reactive oxygen species) and less NO. The uncoupling of eNOS has been demonstrated to cause endothelial dysfunction, and is implicated in a number of cardiovascular diseases such as hypertension, atherosclerosis, hypercholesterolemia, and diabetes mellitus (Dumitrescu et al., 2007).

How it is measured or detected:
The activity of eNOS can be measured indirectly through superoxide and NO production. Superoxides can be detected using several standard methods including lucigenin-enhanced chemiluminescence (Münzel et al., 2002; Tarpey et al., 1999), electron paramagnetic resonance (EPR) spin-trapping (Roubaud et al., 1997), and HPLC/fluorescence detector-based assay using dihydroethidium (Fink et al., 2004; Zhao et al., 2003). NO production can be measured through the conversion of L-arginine to L-citrulline (de Bono et al., 2007) , in situ fluorescent signal detection with fluorescent indicator DAF-2 DA (Itoh et al., 2000; Nagata et al., 1999; Qiu et al., 2001), EPR spin-trapping (Xia et al., 2000), and the determination of total nitrate and nitrite concentration (Crabtree et al., 2009; Du et al., 2013).

Taxonomic applicability:
eNOS uncoupling has been demonstrated in humans, cows, mice and rats (Chen et al., 2010; Crabtree et al., 2009; De Pascali et al., 2014; Du et al., 2013; Jayaram et al., 2015).

References:
de Bono, J.P., Warrick, N., Bendall, J.K., Channon, K.M., and Alp, N.J. (2007). Radiochemical HPLC detection of arginine metabolism: Measurement of nitric oxide synthesis and arginase activity in vascular tissue. Nitric Oxide 16, 1–9.
Chen, X., Xu, J., Feng, Z., Fan, M., Han, J., and Yang, Z. (2010). Simvastatin combined with nifedipine enhances endothelial cell protection by inhibiting ROS generation and activating Akt phosphorylation. Acta Pharmacol. Sin. 31, 813–820.
Crabtree, M.J., Tatham, A.L., Al-Wakeel, Y., Warrick, N., Hale, A.B., Cai, S., Channon, K.M., and Alp, N.J. (2009). Quantitative regulation of intracellular endothelial nitric-oxide synthase (eNOS) coupling by both tetrahydrobiopterin-eNOS stoichiometry and biopterin redox status: insights from cells with tet-regulated GTP cyclohydrolase I expression. J. Biol. Chem. 284, 1136–1144.
De Pascali, F., Hemann, C., Samons, K., Chen, C.-A., and Zweier, J.L. (2014). Hypoxia and reoxygenation induce endothelial nitric oxide synthase uncoupling in endothelial cells through tetrahydrobiopterin depletion and S-glutathionylation. Biochemistry (Mosc.) 53, 3679–3688.
Du, Y., Navab, M., Shen, M., Hill, J., Pakbin, P., Sioutas, C., Hsiai, T.K., and Li, R. (2013). Ambient ultrafine particles reduce endothelial nitric oxide production via S-glutathionylation of eNOS. Biochem. Biophys. Res. Commun. 436, 462–466.
Dumitrescu, C., Biondi, R., Xia, Y., Cardounel, A.J., Druhan, L.J., Ambrosio, G., and Zweier, J.L. (2007). Myocardial ischemia results in tetrahydrobiopterin (BH4) oxidation with impaired endothelial function ameliorated by BH4. Proc. Natl. Acad. Sci. U. S. A. 104, 15081–15086.
Fink, B., Laude, K., McCann, L., Doughan, A., Harrison, D.G., and Dikalov, S. (2004). Detection of intracellular superoxide formation in endothelial cells and intact tissues using dihydroethidium and an HPLC-based assay. Am. J. Physiol. Cell Physiol. 287, C895–C902.
Förstermann, U., and Münzel, T. (2006). Endothelial nitric oxide synthase in vascular disease: from marvel to menace. Circulation 113, 1708–1714.
Itoh, Y., Ma, F.H., Hoshi, H., Oka, M., Noda, K., Ukai, Y., Kojima, H., Nagano, T., and Toda, N. (2000). Determination and bioimaging method for nitric oxide in biological specimens by diaminofluorescein fluorometry. Anal. Biochem. 287, 203–209.
Jayaram, R., Goodfellow, N., Zhang, M.H., Reilly, S., Crabtree, M., De Silva, R., Sayeed, R., and Casadei, B. (2015). Molecular mechanisms of myocardial nitroso-redox imbalance during on-pump cardiac surgery. Lancet Lond. Engl. 385 Suppl 1, S49.
Münzel, T., Afanas’ev, I.B., Kleschyov, A.L., and Harrison, D.G. (2002). Detection of Superoxide in Vascular Tissue. Arterioscler. Thromb. Vasc. Biol. 22, 1761–1768.
Nagata, N., Momose, K., and Ishida, Y. (1999). Inhibitory effects of catecholamines and anti-oxidants on the fluorescence reaction of 4,5-diaminofluorescein, DAF-2, a novel indicator of nitric oxide. J. Biochem. (Tokyo) 125, 658–661.
Qiu, W., Kass, D.A., Hu, Q., and Ziegelstein, R.C. (2001). Determinants of shear stress-stimulated endothelial nitric oxide production assessed in real-time by 4,5-diaminofluorescein fluorescence. Biochem. Biophys. Res. Commun. 286, 328–335.
Roubaud, V., Sankarapandi, S., Kuppusamy, P., Tordo, P., and Zweier, J.L. (1997). Quantitative measurement of superoxide generation using the spin trap 5-(diethoxyphosphoryl)-5-methyl-1-pyrroline-N-oxide. Anal. Biochem. 247, 404–411.
Tarpey, M.M., White, C.R., Suarez, E., Richardson, G., Radi, R., and Freeman, B.A. (1999). Chemiluminescent Detection of Oxidants in Vascular Tissue Lucigenin But Not Coelenterazine Enhances Superoxide Formation. Circ. Res. 84, 1203–1211.
Xia, Y., Cardounel, A.J., Vanin, A.F., and Zweier, J.L. (2000). Electron paramagnetic resonance spectroscopy with N-methyl-D-glucamine dithiocarbamate iron complexes distinguishes nitric oxide and nitroxyl anion in a redox-dependent manner: applications in identifying nitrogen monoxide products from nitric oxide synthase. Free Radic. Biol. Med. 29, 793–797.
Zhao, H., Kalivendi, S., Zhang, H., Joseph, J., Nithipatikom, K., Vásquez-Vivar, J., and Kalyanaraman, B. (2003). Superoxide reacts with hydroethidine but forms a fluorescent product that is distinctly different from ethidium: potential implications in intracellular fluorescence detection of superoxide. Free Radic. Biol. Med. 34, 1359–1368.